MNXR184885: reaction in the MetaNetX namespace

Reaction: adenosine 3',5'-bisphosphate (MNXM1103458) + H(+) (MNXM1) + Holo-Aryl-Carrier-Proteins (MNXM527167) = Apo-Aryl-Carrier-Proteins (MNXM491549) + CoA (MNXM727276)
Mass and charge balanced.
Compounds:
- adenosine 3',5'-bisphosphate (MNXM1103458; chebi:58343), C10H11N5O10P2, charge -4, SMILES NC1=NC=NC2=C1N=CN2[C@@H]1O[C@H](COP(=O)([O-])[O-])[C@@H](OP(=O)([O-])[O-])[C@H]1O
- H(+) (MNXM1; mnx:PROTON), H, charge 1, SMILES [H+]
- Holo-Aryl-Carrier-Proteins (MNXM527167; seedM:cpd27256), C14H26N3O8PS*2, charge 0, SMILES [*][NH2+][C@@H](COP(=O)([O-])OCC(C)(C)[C@@H](O)C(=O)NCCC(=O)NCCS)C([*])=O
- Apo-Aryl-Carrier-Proteins (MNXM491549; seedM:cpd22378), C3H6NO2*2, charge 1, SMILES [*][NH2+][C@@H](CO)C([*])=O
- CoA (MNXM727276; chebi:57287), C21H32N7O16P3S, charge -4, SMILES CC(C)(COP(=O)([O-])OP(=O)([O-])OC[C@H]1O[C@@H](N2C=NC3=C2N=CN=C3N)[C@H](O)[C@@H]1OP(=O)([O-])[O-])[C@@H](O)C(=O)NCCC(=O)NCCS

The same reaction in each source database:
- ModelSEED rxn42961: CoA + Apo-Aryl-Carrier-Proteins = Adenosine 3-5-bisphosphate + H+ + Holo-Aryl-Carrier-Proteins
